clothianidin
Acyrthosiphon pisum, Comparative Toxicogenomics Database, MeSH C480342

Effects on cell and tissue processes:
- clothianidin results in increased acetylcholine receptor signaling pathway, in Tissues (PMID 26391340)
- [LMA 10203 analog results in increased response to insecticide] which results in increased susceptibility to clothianidin, in Body Regions (PMID 32711767)
